# androst-4-ene-3,17-dione monooxygenase (estrone-forming)
KEGG reaction R10515

[Equation]
Androstenedione + 3 Oxygen + 3 [Reduced NADPH---hemoprotein reductase] <=> Estrone + Formate + 4 H2O + 3 [Oxidized NADPH---hemoprotein reductase]

[Compounds]
H2O (C00001, H2O)
Oxygen (C00007, O2)
Formate (C00058, CH2O2)
Androstenedione (C00280, C19H26O2)
Estrone (C00468, C18H22O2)
[Reduced NADPH---hemoprotein reductase] (C03024)
[Oxidized NADPH---hemoprotein reductase] (C03161)

[Substrate-product pairs]
Formate / Androstenedione (RC03183)
Androstenedione / Estrone (RC03184)

[Enzymes]
aromatase (EC 1.14.14.14)

[Comment]
three-step reaction (see R01840+R04759+R02351)

[Cross-references]
RHEA: 38198
